# ITGAX
Type: protein
Organism: Homo sapiens
Identifier: P20702
Protein name: Integrin alpha-X

Curated causal relations that act on it:
- FGA (Fibrinogen alpha chain) up-regulates ITGAX by binding.
  Evidence (PMID 7679388; Homo sapiens): To map the binding sites for four distinct ligands for mac-l: ic3b, fibrinogen, icam-1. __the i domain on the ot chain of mac-1 is an important recognition site for all four ligands.
- ICAM1 (Intercellular adhesion molecule 1) up-regulates ITGAX by binding.
  Evidence (PMID 7679388; Homo sapiens): Using assays to quantify cd11c-mediated cell adhesion, we demonstrate that cd11c recognizes icam-2 and vcam-1. The cd11c-binding site on vcam-1 appears to be different from that used by the integrin alpha4.